Curated chemical-gene interactions, Comparative Toxicogenomics Database
Organism: Rattus norvegicus

The compound binds to protein:
- Oprd1, Oprk1, Oprm1 (PMID 7562497)

Interactions in context:
- [the compound binds to OPRD1 protein] which results in decreased uptake of Norepinephrine (PMID 7562497)
- [the compound binds to OPRD1 protein] which results in decreased uptake of Serotonin (PMID 7562497)
- [the compound binds to OPRK1 protein] which results in decreased uptake of Norepinephrine (PMID 7562497)
- [the compound binds to OPRK1 protein] which results in decreased uptake of Serotonin (PMID 7562497)
- [the compound binds to OPRM1 protein] which results in decreased uptake of Norepinephrine (PMID 7562497)
- [the compound binds to OPRM1 protein] which results in decreased uptake of Serotonin (PMID 7562497)

Compound: Methadyl Acetate (MeSH D008692)
